Organism: Coxiella burnetii (strain Dugway 5J108-111)

Sub-pathway: dUMP from dCTP (dUTP route)
Step 1 of 2: dCTP deaminase, gene dcd (CBUD_0313), UniProt A9KDG3, EC 3.5.4.13
  dCTP + H2O + H(+) = dUTP + NH4(+) [RHEA:22680]
  Evidence for the pathway: by sequence model
Step 2 of 2: Deoxyuridine 5'-triphosphate nucleotidohydrolase, gene dut (CBUD_1788), UniProt A9KGS5, EC 3.6.1.23
  dUTP + H2O = dUMP + diphosphate + H(+) [RHEA:10248]
  Cofactors: Mg(2+)
  Function: This enzyme is involved in nucleotide metabolism: it produces dUMP, the immediate precursor of thymidine nucleotides and it decreases the intracellular concentration of dUTP so that uracil cannot be incorporated into DNA.
  Evidence for the pathway: by sequence model

Pathway: dUMP biosynthesis (pyrimidine metabolism) in Coxiella burnetii (strain Dugway 5J108-111).
